# [125I]NPY (human, mouse, rat)
Type: peptide

Targets:
Y1 receptor [Npy1r] (agonist, full agonist; pKd 9.2; rat; PMID 1316999)
Y2 receptor [NPY2R] (agonist, full agonist; pKd 9.2; human; PMID 7559383)